Terminal nucleotidyltransferases
Organism: Homo sapiens
Source: HGNC, mainclass

Members (11):
MTPAP, TENT2, TENT4A, TENT4B, TENT5A, TENT5B, TENT5C, TENT5D, TUT1, TUT4, TUT7